Automatic matches of the figure's words to Homo sapiens gene names (unchecked): FTO, CLSTN2, SLAMF7, METTL3, MTOR

Caption: Schematic illustration of the roles of FTO in obesity and tumorigenesis/drug response. (A) As the m6A demethylase, FTO post-transcriptionally regulates expression of its critical target genes and thereby contributes to obesity (through affecting adipogenesis and food intake) and cancers (including tumorigenesis, cancer cell growth, migration, and drug response). MA, meclofenamic acid; R-2HG, 2-hydroxyglutarate; EGCG, Epigallocatechin gallate; (B) FTO regulates the development and progression of obesity and cancer through the mTOR or adipofactor-mTOR pathway.
Paper: FTO – A Common Genetic Basis for Obesity and Cancer. Ning Lan, et al. Front Genet. 2020;11:559138. PMC7701174, F2
Pathway figure: The roles of FTO in obesity and tumorigenesis/drug response
